BMS 754807
Rattus norvegicus, Comparative Toxicogenomics Database, MeSH C545990

Interactions in context:
- [BMS 754807 co-treated with Diethylhexyl Phthalate] results in decreased phosphorylation of AKT1 protein (PMID 31212184)
- BMS 754807 inhibits the reaction [Diethylhexyl Phthalate results in increased expression of AKT1 mRNA] (PMID 31212184)
- BMS 754807 inhibits the reaction [Diethylhexyl Phthalate results in increased expression of AKT1 protein] (PMID 31212184)
- [BMS 754807 co-treated with Diethylhexyl Phthalate] results in decreased expression of GNRH1 mRNA (PMID 31212184)
- BMS 754807 inhibits the reaction [Diethylhexyl Phthalate results in increased expression of GNRH1 protein] (PMID 31212184)
- BMS 754807 promotes the reaction [Diethylhexyl Phthalate results in increased expression of IGF1 mRNA] (PMID 31212184)
- BMS 754807 promotes the reaction [Diethylhexyl Phthalate results in increased expression of IGF1 protein] (PMID 31212184)
- BMS 754807 inhibits the reaction [Diethylhexyl Phthalate results in increased expression of IGF1R mRNA] (PMID 31212184)
- BMS 754807 inhibits the reaction [Diethylhexyl Phthalate results in increased expression of IGF1R protein] (PMID 31212184)
- [BMS 754807 co-treated with Diethylhexyl Phthalate] results in decreased expression of KISS1 mRNA (PMID 31212184)
- BMS 754807 inhibits the reaction [Diethylhexyl Phthalate results in increased expression of KISS1 protein] (PMID 31212184)
- [BMS 754807 co-treated with Diethylhexyl Phthalate] results in decreased expression of KISS1R mRNA (PMID 31212184)
- BMS 754807 inhibits the reaction [Diethylhexyl Phthalate results in increased expression of MTOR mRNA] (PMID 31212184)
- BMS 754807 inhibits the reaction [Diethylhexyl Phthalate results in increased expression of MTOR protein] (PMID 31212184)
- [BMS 754807 co-treated with Diethylhexyl Phthalate] results in decreased expression of PIK3CG mRNA (PMID 31212184)
- [BMS 754807 co-treated with Diethylhexyl Phthalate] results in decreased phosphorylation of PIK3CG protein (PMID 31212184)
- BMS 754807 inhibits the reaction [Diethylhexyl Phthalate results in increased expression of PIK3CG protein] (PMID 31212184)
